INTS2
Organism: Homo sapiens
Identifier: Q9H0H0
Protein name: Integrator complex subunit 2

Regulation collected from pathway and interaction resources:
- ATM (Serine-protein kinase ATM) acts on INTS2 [SPIKE; PMID 17525332]
- E2F4 (Transcription factor E2F4) regulates transcription of INTS2 [HTRIdb; PMID 17531812]

Intercellular roles and location: intracellular, transmembrane